# UDP-alpha-D-kanosamine:nebramine alpha-D-kanosaminyltransferase
KEGG reaction R11278

## Equation
UDP-kanosamine + Nebramine <=> UDP + Tobramycin

## Compounds
- UDP (C00015, C9H14N2O12P2)
- Tobramycin (C00397, C18H37N5O9)
- UDP-kanosamine (C12211, C15H25N3O16P2)
- Nebramine (C21259, C12H26N4O5)

## Substrate-product pairs
- UDP / UDP-kanosamine (RC00005)
- Tobramycin / Nebramine (RC00049)

## Pathways
- Neomycin, kanamycin and gentamicin biosynthesis (map00524)
- Biosynthesis of secondary metabolites (map01110)

## Enzymes
- (EC 2.4.1.-)

## Orthologs
- glycosyltransferase (tobM2, K20578)
